Ortholog: MICAL-like protein 2
KEGG ortholog K21068
Symbol: MICALL2, JRAB

Pathways:
- Tight junction (map04530)

Functional classification:
- KEGG Orthology (KO) > Brite Hierarchies > Protein families: genetic information processing > Membrane trafficking
- Membrane trafficking > Exocytosis > Small GTPases and associated proteins > Rab associated proteins
- Membrane trafficking > Protein recycling > Rab GTPases and associated proteins > Other Rab GTPase associated proteins

Genes in model organisms:
- Homo sapiens (human): MICALL2
- Mus musculus (house mouse): Micall2
- Rattus norvegicus (rat): Micall2
- Danio rerio (zebrafish): micall2a, micall2b

References:
- Terai T et al. JRAB/MICAL-L2 is a junctional Rab13-binding protein mediating the endocytic recycling of occludin. Mol Biol Cell 17:2465-75 (2006) doi:10.1091/mbc.E05-09-0826
